Protein lipoylation via endogenous pathway in Ehrlichia chaffeensis (strain ATCC CRL-10679 / Arkansas)

Class: Protein modification

Sub-pathway: protein N(6)-(lipoyl)lysine from octanoyl-[acyl-carrier-protein]
Step 1 of 2: Octanoyltransferase, gene lipB (ECH_0371), UniProt Q2GH92, EC 2.3.1.181
  octanoyl-[ACP] + L-lysyl-[protein] = N(6)-octanoyl-L-lysyl-[protein] + holo-[ACP] + H(+) [RHEA:17665]
  Location: Cytoplasm
  Function: Catalyzes the transfer of endogenously produced octanoic acid from octanoyl-acyl-carrier-protein onto the lipoyl domains of lipoate-dependent enzymes. Lipoyl-ACP can also act as a substrate although octanoyl-ACP is likely to be the physiological substrate.
  Evidence for the pathway: by sequence model
Step 2 of 2: Lipoyl synthase, gene lipA (ECH_0490), UniProt Q2GGX7, EC 2.8.1.8
  [[Fe-S] cluster scaffold protein carrying a second [4Fe-4S](2+) cluster] + N(6)-octanoyl-L-lysyl-[protein] + 2 oxidized [2Fe-2S]-[ferredoxin] + 2 S-adenosyl-L-methionine + 4 H(+) = [[Fe-S] cluster scaffold protein] + N(6)-[(R)-dihydrolipoyl]-L-lysyl-[protein] + 4 Fe(3+) + 2 hydrogen sulfide + 2 5'-deoxyadenosine + 2 L-methionine + 2 reduced [2Fe-2S]-[ferredoxin] [RHEA:16585]
  Cofactors: [4Fe-4S] cluster
  Location: Cytoplasm
  Evidence for the pathway: by sequence model
